Lmo2: innate immunity interactions
Curated in InnateDB. Organism: Mus musculus.

Gata2 interacts with Lmo2 (physical association; Gata2 dna, Lmo2 dna). chromatin immunoprecipitation assay, bone marrow, PMID 21186366
Ldb1 interacts with Lmo2 (transcriptional regulation; Lmo2 dna). chromatin immunoprecipitation assay, bone marrow, PMID 21186366
Tal1 interacts with Lmo2 (physical association; Tal1 dna, Lmo2 dna). chromatin immunoprecipitation assay, bone marrow, PMID 21186366